MNXR158196: Transport of HisGluGln, Extracellular

Reaction: PMF [side 1] + Histidyl-Glutamyl-Glutamine [side 1] = PMF [side 2] + Histidyl-Glutamyl-Glutamine [side 2]
Mass and charge balanced. Transport between compartments.
Compounds:
- PMF (MNXM01; mnx:PMF), H, charge 1, SMILES [H+]
- Histidyl-Glutamyl-Glutamine (MNXM744740; biggM:hisglugln), C16H23N6O7, charge -1, SMILES NC(=O)CC[C@@H](NC(=O)[C@H](CCC(=O)[O-])NC(=O)[C@H](N)CC1=CNC=N1)C(=O)O

The same reaction in each source database:
- BiGG HISGLUGLNt (Transport of HisGluGln, Extracellular): H+ [cytosol] + Histidyl-Glutamyl-Glutamine [cytosol] = H+ [extracellular] + Histidyl-Glutamyl-Glutamine [extracellular]
- VMH HISGLUGLNt: h [extracellular] + Histidyl-Glutamyl-Glutamine [extracellular] => h [cytosol] + Histidyl-Glutamyl-Glutamine [cytosol]
